Regulator: TFC8
Species: Saccharomyces cerevisiae S288C
Database: Saccharomyces Genome Database
Regulator gene: YPL007C, transcription factor TFIIIC subunit TFC8

Targets (2):
- TEF1 (YPR080W), translation elongation factor EF-1 alpha: chromatin immunoprecipitation-chip, cellular response to heat
- RPL11A (YPR102C), 60S ribosomal protein uL5 RPL11A: chromatin immunoprecipitation-chip, cellular response to heat
